CSH2: innate immunity interactions
Curated in InnateDB. Organism: Homo sapiens.

CEBPB interacts with CSH2 (physical association; CSH2 dna). chromatin immunoprecipitation assay, placenta, PMID 21737519